Pathway: Biosynthesis of antibiotics (part 3 of 6)
KEGG reference pathway map01130

Reactions
- N-(5-Phospho-D-ribosyl)anthranilate <=> Anthranilate. Reaction R01073: N-(5-Phospho-D-ribosyl)anthranilate + Diphosphate <=> Anthranilate + 5-Phospho-alpha-D-ribose 1-diphosphate [EC 2.4.2.18]. Enzyme: anthranilate phosphoribosyltransferase.
- Anthranilate <=> Anthraniloyl-CoA. Reaction R00982: ATP + Anthranilate + CoA <=> AMP + Diphosphate + Anthraniloyl-CoA [EC 6.2.1.32]. Enzyme: anthranilate---CoA ligase.
- Anthraniloyl-CoA <=> S-Anthraniloyl-L-cysteinyl-protein. Reaction R11586: Anthraniloyl-CoA + L-Cysteinyl-protein <=> S-Anthraniloyl-L-cysteinyl-protein + CoA [EC 2.3.1.262]. Enzyme: anthraniloyl-CoA anthraniloyltransferase.
- S-Anthraniloyl-L-cysteinyl-protein <=> (2-Aminobenzoyl)acetyl-CoA. Reaction R11587: S-Anthraniloyl-L-cysteinyl-protein + Malonyl-CoA <=> (2-Aminobenzoyl)acetyl-CoA + CO2 + S-Anthraniloyl-L-cysteinyl-protein [EC 2.3.1.262]. Enzyme: anthraniloyl-CoA anthraniloyltransferase.
- (2-Aminobenzoyl)acetyl-CoA <=> (2-Aminobenzoyl)acetate. Reaction R11542: (2-Aminobenzoyl)acetyl-CoA + H2O <=> (2-Aminobenzoyl)acetate + CoA [EC 3.1.2.32]. Enzyme: 2-aminobenzoylacetyl-CoA thioesterase.
- S-Octanoyl-L-cysteinyl-protein + (2-Aminobenzoyl)acetate <=> 1-(2-Aminophenyl)decane-1,3-dione. Reaction R11589: S-Octanoyl-L-cysteinyl-protein + (2-Aminobenzoyl)acetate <=> 1-(2-Aminophenyl)decane-1,3-dione + CO2 + L-Cysteinyl-protein [EC 2.3.1.230]. Enzyme: 2-heptyl-4(1H)-quinolone synthase.
- 1-(2-Aminophenyl)decane-1,3-dione <=> 2-Heptyl-4(1H)-quinolone. Reaction R11590: 1-(2-Aminophenyl)decane-1,3-dione <=> 2-Heptyl-4(1H)-quinolone + H2O [EC 2.3.1.230]. Enzyme: 2-heptyl-4(1H)-quinolone synthase.
- 2-Heptyl-4(1H)-quinolone <=> 2-Heptyl-3-hydroxy-quinolone. Reaction R10467: 2-Heptyl-4(1H)-quinolone + NADH + H+ + Oxygen <=> 2-Heptyl-3-hydroxy-quinolone + NAD+ + H2O [EC 1.14.13.182]. Enzyme: 2-heptyl-3-hydroxy-4(1H)-quinolone synthase.
- Anthraniloyl-CoA <=> 2-Methylquinolin-4-ol. Reaction R12049: Anthraniloyl-CoA + 2 Malonyl-CoA <=> 2-Methylquinolin-4-ol + 3 CO2 + 3 CoA [EC 2.3.1.-].
- 2-Methylquinolin-4-ol <=> Aurachin D. Reaction R12050: 2-Methylquinolin-4-ol + trans,trans-Farnesyl diphosphate <=> Aurachin D + Diphosphate [EC 2.5.1.-].
- Aurachin D <=> Aurachin C. Reaction R12051: Aurachin D + NADPH + H+ + Oxygen <=> Aurachin C + NADP+ + H2O [EC 1.14.13.-].
- Aurachin C <=> 4-Hydroxy-2-methyl-3-oxo-4-[(2E,6E)-farnesyl]-3,4-dihydroquinoline 1-oxide. Reaction R11382: Aurachin C + NADH + H+ + Oxygen <=> 4-Hydroxy-2-methyl-3-oxo-4-[(2E,6E)-farnesyl]-3,4-dihydroquinoline 1-oxide + NAD+ + H2O [EC 1.14.13.222]. Enzyme: aurachin C monooxygenase/isomerase.
- Aurachin C <=> 4-Hydroxy-2-methyl-3-oxo-4-[(2E,6E)-farnesyl]-3,4-dihydroquinoline 1-oxide. Reaction R11383: Aurachin C + NADPH + H+ + Oxygen <=> 4-Hydroxy-2-methyl-3-oxo-4-[(2E,6E)-farnesyl]-3,4-dihydroquinoline 1-oxide + NADP+ + H2O [EC 1.14.13.222]. Enzyme: aurachin C monooxygenase/isomerase.
- (S)-Malate <=> Fumarate. Reaction R01082: (S)-Malate <=> Fumarate + H2O [EC 4.2.1.2]. Enzyme: fumarate hydratase.
- L-Valine <=> 3-Methyl-2-oxobutanoic acid. Reaction R01214: L-Valine + 2-Oxoglutarate <=> 3-Methyl-2-oxobutanoic acid + L-Glutamate [EC 2.6.1.42, 2.6.1.6]. Enzyme: branched-chain-amino-acid transaminase.
- L-Valine <=> 3-Methyl-2-oxobutanoic acid. Reaction R01215: L-Valine + Pyruvate <=> 3-Methyl-2-oxobutanoic acid + L-Alanine [EC 2.6.1.66]. Enzyme: valine---pyruvate transaminase.
- Citrate <=> cis-Aconitate. Reaction R01325: Citrate <=> cis-Aconitate + H2O [EC 4.2.1.3]. Enzyme: aconitate hydratase.
- D-Glycerate <=> Hydroxypyruvate. Reaction R01388: D-Glycerate + NAD+ <=> Hydroxypyruvate + NADH + H+ [EC 1.1.1.26, 1.1.1.29, 1.1.1.81]. Enzyme: glyoxylate reductase.
- L-Valine <=> 3-Methyl-2-oxobutanoic acid. Reaction R01434: L-Valine + H2O + NAD+ <=> 3-Methyl-2-oxobutanoic acid + Ammonia + NADH + H+ [EC 1.4.1.23, 1.4.1.9]. Enzyme: valine dehydrogenase (NAD+).
- D-Glycerate <=> 3-Phospho-D-glycerate. Reaction R01514: ATP + D-Glycerate <=> ADP + 3-Phospho-D-glycerate [EC 2.7.1.31]. Enzyme: glycerate 3-kinase.
- 3-Phospho-D-glycerate <=> 3-Phospho-D-glyceroyl phosphate. Reaction R01512: ATP + 3-Phospho-D-glycerate <=> ADP + 3-Phospho-D-glyceroyl phosphate [EC 2.7.2.3]. Enzyme: phosphoglycerate kinase.
- 3-Phospho-D-glycerate <=> 3-Phosphonooxypyruvate. Reaction R01513: 3-Phospho-D-glycerate + NAD+ <=> 3-Phosphonooxypyruvate + NADH + H+ [EC 1.1.1.95]. Enzyme: phosphoglycerate dehydrogenase.
- Reaction R01602: alpha-D-Glucose <=> beta-D-Glucose [EC 5.1.3.3]. Enzyme: aldose 1-epimerase.
- beta-D-Glucose <=> beta-D-Glucose 6-phosphate. Reaction R01600: ATP + beta-D-Glucose <=> ADP + beta-D-Glucose 6-phosphate [EC 2.7.1.1, 2.7.1.2]. Enzyme: hexokinase.
- beta-D-Glucose <=> beta-D-Glucose 6-phosphate. Reaction R02187: Polyphosphate + beta-D-Glucose <=> Polyphosphate + beta-D-Glucose 6-phosphate [EC 2.7.1.63]. Enzyme: polyphosphate---glucose phosphotransferase.
- beta-D-Glucose <=> beta-D-Glucose 6-phosphate. Reaction R09086: beta-D-Glucose + ADP <=> beta-D-Glucose 6-phosphate + AMP [EC 2.7.1.147]. Enzyme: ADP-specific glucose/glucosamine kinase.
- L-Homoserine <=> L-Aspartate 4-semialdehyde. Reaction R01773: L-Homoserine + NAD+ <=> L-Aspartate 4-semialdehyde + NADH + H+ [EC 1.1.1.3]. Enzyme: homoserine dehydrogenase.
- L-Aspartate 4-semialdehyde <=> 4-Phospho-L-aspartate. Reaction R02291: L-Aspartate 4-semialdehyde + Orthophosphate + NADP+ <=> 4-Phospho-L-aspartate + NADPH + H+ [EC 1.2.1.11]. Enzyme: aspartate-semialdehyde dehydrogenase.
- 6-Deoxy-5-ketofructose 1-phosphate + L-Aspartate 4-semialdehyde <=> 2-Amino-3,7-dideoxy-D-threo-hept-6-ulosonic acid. Reaction R08568: L-Aspartate 4-semialdehyde + 6-Deoxy-5-ketofructose 1-phosphate <=> 2-Amino-3,7-dideoxy-D-threo-hept-6-ulosonic acid + Hydroxypyruvaldehyde phosphate [EC 2.2.1.10]. Enzyme: 2-amino-3,7-dideoxy-D-threo-hept-6-ulosonate synthase.
- 2-Amino-3,7-dideoxy-D-threo-hept-6-ulosonic acid <=> 3-Dehydroquinate. Reaction R08569: 2-Amino-3,7-dideoxy-D-threo-hept-6-ulosonic acid + H2O + NAD+ <=> 3-Dehydroquinate + Ammonia + NADH + H+ [EC 1.4.1.24]. Enzyme: 3-dehydroquinate synthase II.
- L-Aspartate 4-semialdehyde <=> (2S,4S)-4-Hydroxy-2,3,4,5-tetrahydrodipicolinate. Reaction R10147: L-Aspartate 4-semialdehyde + Pyruvate <=> (2S,4S)-4-Hydroxy-2,3,4,5-tetrahydrodipicolinate + H2O [EC 4.3.3.7]. Enzyme: 4-hydroxy-tetrahydrodipicolinate synthase.
- L-Homoserine <=> L-Aspartate 4-semialdehyde. Reaction R01775: L-Homoserine + NADP+ <=> L-Aspartate 4-semialdehyde + NADPH + H+ [EC 1.1.1.3]. Enzyme: homoserine dehydrogenase.
- L-Homoserine <=> O-Acetyl-L-homoserine. Reaction R01776: Acetyl-CoA + L-Homoserine <=> CoA + O-Acetyl-L-homoserine [EC 2.3.1.31]. Enzyme: homoserine O-acetyltransferase.
- O-Acetyl-L-homoserine <=> L-Cystathionine. Reaction R03217: O-Acetyl-L-homoserine + L-Cysteine <=> L-Cystathionine + Acetate [EC 2.5.1.48]. Enzyme: 4.2.99.10 Transferred to.
- alpha-D-Glucose <=> alpha-D-Glucose 6-phosphate. Reaction R01786: ATP + alpha-D-Glucose <=> ADP + alpha-D-Glucose 6-phosphate [EC 2.7.1.1, 2.7.1.2]. Enzyme: hexokinase.
- Propanoyl-CoA <=> (S)-Methylmalonyl-CoA. Reaction R01859: ATP + Propanoyl-CoA + HCO3- <=> ADP + Orthophosphate + (S)-Methylmalonyl-CoA [EC 6.4.1.3]. Enzyme: propionyl-CoA carboxylase.
- Propanoyl-CoA + (S)-Methylmalonyl-CoA <=> 6-Deoxyerythronolide B. Reaction R00918: Propanoyl-CoA + 6 (S)-Methylmalonyl-CoA + 6 NADPH + 6 H+ <=> 6-Deoxyerythronolide B + 7 CoA + 6 CO2 + H2O + 6 NADP+ [EC 2.3.1.94]. Enzyme: 6-deoxyerythronolide-B synthase.
- 6-Deoxyerythronolide B <=> Erythronolide B. Reaction R05270: 6-Deoxyerythronolide B + 2 Reduced ferredoxin + 2 H+ + Oxygen <=> Erythronolide B + 2 Oxidized ferredoxin + H2O [EC 1.14.15.35]. Enzyme: 6-deoxyerythronolide B hydroxylase.
- Isocitrate <=> Oxalosuccinate. Reaction R01899: Isocitrate + NADP+ <=> Oxalosuccinate + NADPH + H+ [EC 1.1.1.42]. Enzyme: isocitrate dehydrogenase (NADP+).
- Oxalosuccinate <=> 2-Oxoglutarate. Reaction R00268: Oxalosuccinate <=> 2-Oxoglutarate + CO2 [EC 1.1.1.42]. Enzyme: isocitrate dehydrogenase (NADP+).
- Isocitrate <=> cis-Aconitate. Reaction R01900: Isocitrate <=> cis-Aconitate + H2O [EC 4.2.1.3]. Enzyme: aconitate hydratase.
- Homoisocitrate <=> 2-Oxoadipate. Reaction R01934: Homoisocitrate + NAD+ <=> 2-Oxoadipate + CO2 + NADH + H+ [EC 1.1.1.286, 1.1.1.87]. Enzyme: isocitrate---homoisocitrate dehydrogenase.
- 2-Oxoadipate <=> Glutaryl-CoA. Reaction R01933: 2-Oxoadipate + CoA + NAD+ <=> Glutaryl-CoA + CO2 + NADH + H+ [EC 1.2.1.-].
- Glutaryl-CoA <=> Crotonoyl-CoA. Reaction R02488: Glutaryl-CoA + Electron-transferring flavoprotein <=> Crotonoyl-CoA + Reduced electron-transferring flavoprotein + CO2 [EC 1.3.8.6]. Enzyme: 1.3.99.8 2-furoyl-CoA dehydrogenase.
- Glutaryl-CoA <=> [Dihydrolipoyllysine-residue succinyltransferase] S-glutaryldihydrolipoyllysine. Reaction R02571: Glutaryl-CoA + Enzyme N6-(dihydrolipoyl)lysine <=> CoA + [Dihydrolipoyllysine-residue succinyltransferase] S-glutaryldihydrolipoyllysine [EC 2.3.1.61]. Enzyme: dihydrolipoyllysine-residue succinyltransferase.
- 2-Oxoadipate <=> [Dihydrolipoyllysine-residue succinyltransferase] S-glutaryldihydrolipoyllysine. Reaction R01940: 2-Oxoadipate + Enzyme N6-(lipoyl)lysine <=> [Dihydrolipoyllysine-residue succinyltransferase] S-glutaryldihydrolipoyllysine + CO2 [EC 1.2.4.-].
- (S)-3-Hydroxybutanoyl-CoA <=> Acetoacetyl-CoA. Reaction R01975: (S)-3-Hydroxybutanoyl-CoA + NAD+ <=> Acetoacetyl-CoA + NADH + H+ [EC 1.1.1.35]. Enzyme: 3-hydroxyacyl-CoA dehydrogenase.
- N-Acetyl-D-glucosamine 6-phosphate <=> D-Glucosamine 6-phosphate. Reaction R02059: N-Acetyl-D-glucosamine 6-phosphate + H2O <=> D-Glucosamine 6-phosphate + Acetate [EC 3.5.1.25]. Enzyme: N-acetylglucosamine-6-phosphate deacetylase.
- Reaction R02060: alpha-D-Glucosamine 1-phosphate <=> D-Glucosamine 6-phosphate [EC 5.4.2.10]. Enzyme: phosphoglucosamine mutase.
- (R)-Mevalonate <=> (S)-3-Hydroxy-3-methylglutaryl-CoA. Reaction R02081: (R)-Mevalonate + CoA + 2 NAD+ <=> (S)-3-Hydroxy-3-methylglutaryl-CoA + 2 NADH + 2 H+ [EC 1.1.1.88]. Enzyme: hydroxymethylglutaryl-CoA reductase.
- (S)-3-Hydroxy-3-methylglutaryl-CoA <=> Acetoacetyl-CoA + Acetyl-CoA. Reaction R01978: (S)-3-Hydroxy-3-methylglutaryl-CoA + CoA <=> Acetyl-CoA + H2O + Acetoacetyl-CoA [EC 2.3.3.10]. Enzyme: 4.1.3.6 citrate (pro-3S)-lyase.
- (R)-Mevalonate <=> (S)-3-Hydroxy-3-methylglutaryl-CoA. Reaction R02082: (R)-Mevalonate + CoA + 2 NADP+ <=> (S)-3-Hydroxy-3-methylglutaryl-CoA + 2 NADPH + 2 H+ [EC 1.1.1.34]. Enzyme: hydroxymethylglutaryl-CoA reductase (NADPH).
- Succinate <=> Fumarate. Reaction R02164: Quinone + Succinate <=> Hydroquinone + Fumarate [EC 1.3.5.1]. Enzyme: 1.3.5.5 15-cis-phytoene desaturase.
- alpha-D-Glucose <=> alpha-D-Glucose 6-phosphate. Reaction R02189: Polyphosphate + alpha-D-Glucose <=> Polyphosphate + alpha-D-Glucose 6-phosphate [EC 2.7.1.63]. Enzyme: polyphosphate---glucose phosphotransferase.
- L-Isoleucine <=> (S)-3-Methyl-2-oxopentanoic acid. Reaction R02199: L-Isoleucine + 2-Oxoglutarate <=> (S)-3-Methyl-2-oxopentanoic acid + L-Glutamate [EC 2.6.1.42]. Enzyme: branched-chain-amino-acid transaminase.
- Streptomycin <=> Streptomycin 6-phosphate. Reaction R02225: ATP + Streptomycin <=> ADP + Streptomycin 6-phosphate [EC 2.7.1.72]. Enzyme: streptomycin 6-kinase.
- Streptomycin <=> Streptomycin 6-phosphate. Reaction R02228: Streptomycin 6-phosphate + H2O <=> Streptomycin + Orthophosphate [EC 3.1.3.39]. Enzyme: streptomycin-6-phosphatase.
- (R)-Mevalonate <=> (R)-5-Phosphomevalonate. Reaction R02245: ATP + (R)-Mevalonate <=> ADP + (R)-5-Phosphomevalonate [EC 2.7.1.36]. Enzyme: mevalonate kinase.
- (R)-5-Phosphomevalonate <=> (R)-5-Diphosphomevalonate. Reaction R03245: ATP + (R)-5-Phosphomevalonate <=> ADP + (R)-5-Diphosphomevalonate [EC 2.7.4.2]. Enzyme: phosphomevalonate kinase.
- (R)-5-Diphosphomevalonate <=> Isopentenyl diphosphate. Reaction R01121: ATP + (R)-5-Diphosphomevalonate <=> ADP + Orthophosphate + Isopentenyl diphosphate + CO2 [EC 4.1.1.33]. Enzyme: diphosphomevalonate decarboxylase.
- Reaction R01123: Isopentenyl diphosphate <=> Dimethylallyl diphosphate [EC 5.3.3.2]. Enzyme: isopentenyl-diphosphate Delta-isomerase.
- Isopentenyl diphosphate + Dimethylallyl diphosphate <=> Geranyl diphosphate. Reaction R01658: Dimethylallyl diphosphate + Isopentenyl diphosphate <=> Diphosphate + Geranyl diphosphate [EC 2.5.1.1]. Enzyme: dimethylallyltranstransferase.
- Isopentenyl diphosphate + Geranyl diphosphate <=> trans,trans-Farnesyl diphosphate. Reaction R02003: Geranyl diphosphate + Isopentenyl diphosphate <=> Diphosphate + trans,trans-Farnesyl diphosphate [EC 2.5.1.10]. Enzyme: (2E,6E)-farnesyl diphosphate synthase.
- trans,trans-Farnesyl diphosphate <=> Presqualene diphosphate. Reaction R00702: 2 trans,trans-Farnesyl diphosphate <=> Diphosphate + Presqualene diphosphate [EC 2.5.1.103, 2.5.1.21, 2.5.1.96]. Enzyme: presqualene diphosphate synthase.
- Presqualene diphosphate <=> Squalene. Reaction R02872: Presqualene diphosphate + NADPH + H+ <=> Diphosphate + Squalene + NADP+ [EC 1.3.1.96, 2.5.1.21]. Enzyme: Botryococcus squalene synthase.
- Squalene <=> (S)-2,3-Epoxysqualene. Reaction R02874: Squalene + Oxygen + [Reduced NADPH---hemoprotein reductase] <=> (S)-2,3-Epoxysqualene + [Oxidized NADPH---hemoprotein reductase] + H2O [EC 1.14.14.17]. Enzyme: squalene monooxygenase.
- Reaction R03199: (S)-2,3-Epoxysqualene <=> Lanosterol [EC 5.4.99.7]. Enzyme: lanosterol synthase.
- Lanosterol <=> 4,4-Dimethyl-5alpha-cholesta-8,14,24-trien-3beta-ol. Reaction R05640: Lanosterol + 3 [Reduced NADPH---hemoprotein reductase] + 3 Oxygen <=> 4,4-Dimethyl-5alpha-cholesta-8,14,24-trien-3beta-ol + Formate + 3 [Oxidized NADPH---hemoprotein reductase] + 4 H2O [EC 1.14.14.154]. Enzyme: sterol 14alpha-demethylase.
- Lanosterol <=> 4,4-Dimethyl-5alpha-cholesta-8,14,24-trien-3beta-ol. Reaction R12323: Lanosterol + 6 Reduced ferredoxin + 6 H+ + 3 Oxygen <=> 4,4-Dimethyl-5alpha-cholesta-8,14,24-trien-3beta-ol + Formate + 6 Oxidized ferredoxin + 4 H2O [EC 1.14.15.36]. Enzyme: sterol 14alpha-demethylase (ferredoxin).
- Squalene <=> (S)-2,3-Epoxysqualene. Reaction R12355: Squalene + 2 Ferrocytochrome b5 + Oxygen + 2 H+ <=> (S)-2,3-Epoxysqualene + 2 Ferricytochrome b5 + H2O [EC 1.14.19.-].
- Isopentenyl diphosphate + trans,trans-Farnesyl diphosphate <=> Geranylgeranyl diphosphate. Reaction R02061: trans,trans-Farnesyl diphosphate + Isopentenyl diphosphate <=> Diphosphate + Geranylgeranyl diphosphate [EC 2.5.1.29]. Enzyme: geranylgeranyl diphosphate synthase.
- Reaction R09714: Geranylgeranyl diphosphate <=> Terpentedienyl diphosphate [EC 5.5.1.15]. Enzyme: terpentedienyl-diphosphate synthase.
- Terpentedienyl diphosphate <=> Terpentetriene. Reaction R09684: Terpentedienyl diphosphate <=> Terpentetriene + Diphosphate [EC 4.2.3.36]. Enzyme: terpentetriene synthase.
- trans,trans-Farnesyl diphosphate <=> Pentalenene. Reaction R02305: trans,trans-Farnesyl diphosphate <=> Pentalenene + Diphosphate [EC 4.2.3.7]. Enzyme: 4.6.1.6 cytidylate cyclase.
- Pentalenene <=> Pentalen-13-al. Reaction R09814: Pentalenene + 4 Reduced ferredoxin + 4 H+ + 2 Oxygen <=> Pentalen-13-al + 4 Oxidized ferredoxin + 3 H2O [EC 1.14.15.32]. Enzyme: pentalenene oxygenase.
- trans,trans-Farnesyl diphosphate <=> Amorpha-4,11-diene. Reaction R07630: trans,trans-Farnesyl diphosphate <=> Amorpha-4,11-diene + Diphosphate [EC 4.2.3.24]. Enzyme: amorpha-4,11-diene synthase.
- trans,trans-Farnesyl diphosphate <=> (+)-epi-Isozizaene. Reaction R07830: trans,trans-Farnesyl diphosphate <=> (+)-epi-Isozizaene + Diphosphate [EC 4.2.3.37]. Enzyme: epi-isozizaene synthase.
- (+)-epi-Isozizaene <=> (5S)-Albaflavenol. Reaction R08851: (+)-epi-Isozizaene + 2 Reduced [2Fe-2S] ferredoxin + 2 H+ + Oxygen <=> (5S)-Albaflavenol + 2 Oxidized [2Fe-2S] ferredoxin + H2O [EC 1.14.15.39, 1.14.13.106]. Enzyme: epi-isozizaene 5-monooxygenase.
- (5S)-Albaflavenol <=> Albaflavenone. Reaction R08852: (5S)-Albaflavenol + 2 Reduced [2Fe-2S] ferredoxin + 2 H+ + Oxygen <=> Albaflavenone + 2 Oxidized [2Fe-2S] ferredoxin + 2 H2O [EC 1.14.15.39, 1.14.13.106]. Enzyme: epi-isozizaene 5-monooxygenase.
- trans,trans-Farnesyl diphosphate <=> S-Farnesyl protein. Reaction R09844: trans,trans-Farnesyl diphosphate + Protein-cysteine <=> S-Farnesyl protein + Diphosphate [EC 2.5.1.58]. Enzyme: protein farnesyltransferase.
- S-Farnesyl protein <=> Protein C-terminal S-farnesyl-L-cysteine. Reaction R09845: S-Farnesyl protein + H2O <=> Protein C-terminal S-farnesyl-L-cysteine + Peptide [EC 3.4.24.84, 3.4.22.-]. Enzyme: Ste24 endopeptidase.
- Protein C-terminal S-farnesyl-L-cysteine <=> Protein C-terminal S-farnesyl-L-cysteine methyl ester. Reaction R04496: S-Adenosyl-L-methionine + Protein C-terminal S-farnesyl-L-cysteine <=> S-Adenosyl-L-homocysteine + Protein C-terminal S-farnesyl-L-cysteine methyl ester [EC 2.1.1.100]. Enzyme: protein-S-isoprenylcysteine O-methyltransferase.
- Protein C-terminal S-farnesyl-L-cysteine <=> Protein C-terminal S-farnesyl-L-cysteine methyl ester. Reaction R09846: Protein C-terminal S-farnesyl-L-cysteine + Methanol <=> Protein C-terminal S-farnesyl-L-cysteine methyl ester + H2O [EC 3.1.1.-].
- Geranyl diphosphate <=> (+)-Linalool. Reaction R07631: Geranyl diphosphate + H2O <=> (+)-Linalool + Diphosphate [EC 4.2.3.25]. Enzyme: S-linalool synthase.
- Geranyl diphosphate <=> (-)-Linalool. Reaction R07632: Geranyl diphosphate + H2O <=> (-)-Linalool + Diphosphate [EC 4.2.3.26]. Enzyme: R-linalool synthase.
- Geranyl diphosphate <=> Geraniol. Reaction R08396: Geranyl diphosphate + H2O <=> Geraniol + Diphosphate [EC 3.1.7.11, 3.1.7.3]. Enzyme: geranyl diphosphate diphosphatase.
- Geraniol <=> Geranial. Reaction R03581: Geraniol + NADP+ <=> Geranial + NADPH + H+ [EC 1.1.1.183]. Enzyme: geraniol dehydrogenase (NADP+).
- Geranial <=> Geranic acid. Reaction R08086: Geranial + NAD+ + H2O <=> Geranic acid + NADH + H+ [EC 1.2.1.86]. Enzyme: geranial dehydrogenase.
- Geraniol <=> Geranial. Reaction R10308: Geraniol + NAD+ <=> Geranial + NADH + H+ [EC 1.1.1.347]. Enzyme: geraniol dehydrogenase (NAD+).
- Dimethylallyl diphosphate <=> 1-Hydroxy-2-methyl-2-butenyl 4-diphosphate. Reaction R08210: Dimethylallyl diphosphate + 2 Oxidized ferredoxin + H2O <=> 1-Hydroxy-2-methyl-2-butenyl 4-diphosphate + 2 Reduced ferredoxin + 2 H+ [EC 1.17.7.4]. Enzyme: 4-hydroxy-3-methylbut-2-en-1-yl diphosphate reductase.
- 1-Hydroxy-2-methyl-2-butenyl 4-diphosphate <=> Isopentenyl diphosphate. Reaction R05884: 1-Hydroxy-2-methyl-2-butenyl 4-diphosphate + 2 Reduced ferredoxin + 2 H+ <=> Isopentenyl diphosphate + 2 Oxidized ferredoxin + H2O [EC 1.17.7.4]. Enzyme: 4-hydroxy-3-methylbut-2-en-1-yl diphosphate reductase.
- (R)-5-Phosphomevalonate <=> Isopentenyl phosphate. Reaction R10561: (R)-5-Phosphomevalonate + ATP <=> Isopentenyl phosphate + ADP + Orthophosphate + CO2 [EC 4.1.1.99]. Enzyme: phosphomevalonate decarboxylase.
- Isopentenyl phosphate <=> Isopentenyl diphosphate. Reaction R10093: ATP + Isopentenyl phosphate <=> ADP + Isopentenyl diphosphate [EC 2.7.4.26]. Enzyme: isopentenyl phosphate kinase.
- N-Acetylornithine <=> N-Acetyl-L-glutamate 5-semialdehyde. Reaction R02283: N-Acetylornithine + 2-Oxoglutarate <=> N-Acetyl-L-glutamate 5-semialdehyde + L-Glutamate [EC 2.6.1.11]. Enzyme: acetylornithine transaminase.
- N-Acetyl-L-glutamate 5-semialdehyde <=> N-Acetyl-L-glutamate 5-phosphate. Reaction R03443: N-Acetyl-L-glutamate 5-semialdehyde + Orthophosphate + NADP+ <=> N-Acetyl-L-glutamate 5-phosphate + NADPH + H+ [EC 1.2.1.38]. Enzyme: N-acetyl-gamma-glutamyl-phosphate reductase.
- N6-(L-1,3-Dicarboxypropyl)-L-lysine <=> L-2-Aminoadipate 6-semialdehyde. Reaction R02313: N6-(L-1,3-Dicarboxypropyl)-L-lysine + NAD+ + H2O <=> L-Glutamate + L-2-Aminoadipate 6-semialdehyde + NADH + H+ [EC 1.5.1.9]. Enzyme: saccharopine dehydrogenase (NAD+, L-glutamate-forming).
- L-2-Aminoadipate 6-semialdehyde <=> L-2-Aminoadipate. Reaction R03102: L-2-Aminoadipate 6-semialdehyde + NAD+ + H2O <=> L-2-Aminoadipate + NADH + H+ [EC 1.2.1.31]. Enzyme: L-aminoadipate-semialdehyde dehydrogenase.
- L-2-Aminoadipate <=> 2-Oxoadipate. Reaction R01939: L-2-Aminoadipate + 2-Oxoglutarate <=> 2-Oxoadipate + L-Glutamate [EC 2.6.1.39]. Enzyme: 2-aminoadipate transaminase.
- L-2-Aminoadipate 6-semialdehyde <=> L-2-Aminoadipate. Reaction R03103: L-2-Aminoadipate 6-semialdehyde + NADP+ + H2O <=> L-2-Aminoadipate + NADPH + H+ [EC 1.2.1.31]. Enzyme: L-aminoadipate-semialdehyde dehydrogenase.
- N6-(L-1,3-Dicarboxypropyl)-L-lysine <=> L-2-Aminoadipate 6-semialdehyde. Reaction R02315: N6-(L-1,3-Dicarboxypropyl)-L-lysine + NADP+ + H2O <=> L-Glutamate + L-2-Aminoadipate 6-semialdehyde + NADPH + H+ [EC 1.5.1.10]. Enzyme: saccharopine dehydrogenase (NADP+, L-glutamate-forming).
- D-Glucose 1-phosphate <=> dTDP-glucose. Reaction R02328: dTTP + D-Glucose 1-phosphate <=> Diphosphate + dTDP-glucose [EC 2.7.7.24]. Enzyme: glucose-1-phosphate thymidylyltransferase.
- dTDP-glucose <=> dTDP-4-oxo-6-deoxy-D-glucose. Reaction R06513: dTDP-glucose <=> dTDP-4-oxo-6-deoxy-D-glucose + H2O [EC 4.2.1.46]. Enzyme: dTDP-glucose 4,6-dehydratase.
- dTDP-4-oxo-6-deoxy-D-glucose <=> dTDP-3,4-dioxo-2,6-dideoxy-D-glucose. Reaction R05518: dTDP-4-oxo-6-deoxy-D-glucose <=> dTDP-3,4-dioxo-2,6-dideoxy-D-glucose + H2O [EC 4.2.1.159]. Enzyme: dTDP-4-dehydro-6-deoxy-alpha-D-glucopyranose 2,3-dehydratase.
- dTDP-3,4-dioxo-2,6-dideoxy-D-glucose <=> dTDP-4-oxo-2,6-dideoxy-D-glucose. Reaction R05526: dTDP-3,4-dioxo-2,6-dideoxy-D-glucose + NADPH + H+ <=> dTDP-4-oxo-2,6-dideoxy-D-glucose + NADP+ [EC 1.1.1.384]. Enzyme: dTDP-3,4-didehydro-2,6-dideoxy-alpha-D-glucose 3-reductase.
- Reaction R08597: dTDP-4-oxo-2,6-dideoxy-D-glucose <=> dTDP-4-oxo-2,6-dideoxy-L-mannose [EC 5.1.3.-].
- dTDP-4-oxo-2,6-dideoxy-L-mannose <=> dTDP-L-olivose. Reaction R06434: dTDP-4-oxo-2,6-dideoxy-L-mannose + NADPH + H+ <=> dTDP-L-olivose + NADP+.
- dTDP-4-oxo-2,6-dideoxy-L-mannose <=> dTDP-3-O-methyl-4-oxo-2,6-dideoxy-L-mannose. Reaction R11041: S-Adenosyl-L-methionine + dTDP-4-oxo-2,6-dideoxy-L-mannose <=> S-Adenosyl-L-homocysteine + dTDP-3-O-methyl-4-oxo-2,6-dideoxy-L-mannose [EC 2.1.1.-].
- Reaction R11042: dTDP-3-O-methyl-4-oxo-2,6-dideoxy-L-mannose <=> dTDP-L-oleandrose.
- dTDP-4-oxo-2,6-dideoxy-D-glucose <=> dTDP-4-oxo-2,3,6-trideoxy-D-glucose. Reaction R08930: dTDP-4-oxo-2,6-dideoxy-D-glucose + Reduced ferredoxin + H+ <=> dTDP-4-oxo-2,3,6-trideoxy-D-glucose + H2O + Oxidized ferredoxin [EC 4.2.1.164]. Enzyme: dTDP-4-dehydro-2,6-dideoxy-D-glucose 3-dehydratase.
- dTDP-4-oxo-2,3,6-trideoxy-D-glucose <=> dTDP-4-amino-2,3,4,6-tetradeoxy-D-glucose. Reaction R08931: dTDP-4-oxo-2,3,6-trideoxy-D-glucose + L-Glutamate <=> dTDP-4-amino-2,3,4,6-tetradeoxy-D-glucose + 2-Oxoglutarate [EC 2.6.1.110]. Enzyme: dTDP-4-dehydro-2,3,6-trideoxy-D-glucose 4-aminotransferase.
- dTDP-4-amino-2,3,4,6-tetradeoxy-D-glucose <=> dTDP-D-forosamine. Reaction R08932: dTDP-4-amino-2,3,4,6-tetradeoxy-D-glucose + 2 S-Adenosyl-L-methionine <=> dTDP-D-forosamine + 2 S-Adenosyl-L-homocysteine [EC 2.1.1.324]. Enzyme: dTDP-4-amino-2,3,4,6-tetradeoxy-D-glucose N,N-dimethyltransferase.
- dTDP-3,4-dioxo-2,6-dideoxy-D-glucose <=> dTDP-3-amino-2,3,6-trideoxy-4-keto-D-glucose. Reaction R06631: dTDP-3,4-dioxo-2,6-dideoxy-D-glucose + L-Glutamate <=> dTDP-3-amino-2,3,6-trideoxy-4-keto-D-glucose + 2-Oxoglutarate [EC 2.6.1.-].
- dTDP-3-amino-2,3,6-trideoxy-4-keto-D-glucose <=> dTDP-3-amino-2,3,6-trideoxy-C-methyl-D-erythro-hexopyranos-4-ulose. Reaction R06627: dTDP-3-amino-2,3,6-trideoxy-4-keto-D-glucose + S-Adenosyl-L-methionine <=> dTDP-3-amino-2,3,6-trideoxy-C-methyl-D-erythro-hexopyranos-4-ulose + S-Adenosyl-L-homocysteine.
- Reaction R06628: dTDP-3-amino-2,3,6-trideoxy-C-methyl-D-erythro-hexopyranos-4-ulose <=> dTDP-L-4-oxovancosamine [EC 5.1.3.-].
- dTDP-L-4-oxovancosamine <=> dTDP-L-epivancosamine. Reaction R06629: dTDP-L-4-oxovancosamine + NADPH + H+ <=> dTDP-L-epivancosamine + NADP+.
- Reaction R06630: dTDP-L-4-oxovancosamine <=> dTDP-L-vancosamine.
- dTDP-3-amino-2,3,6-trideoxy-4-keto-D-glucose <=> dTDP-3-N,N-dimethylamino-2,3,6-trideoxy-4-keto-D-glucose. Reaction R11045: 2 S-Adenosyl-L-methionine + dTDP-3-amino-2,3,6-trideoxy-4-keto-D-glucose <=> 2 S-Adenosyl-L-homocysteine + dTDP-3-N,N-dimethylamino-2,3,6-trideoxy-4-keto-D-glucose [EC 2.1.1.-].
- Reaction R11046: dTDP-3-N,N-dimethylamino-2,3,6-trideoxy-4-keto-D-glucose <=> dTDP-3-N,N-dimethylamino-4-oxo-2,3,6-trideoxy-L-allose [EC 5.1.3.-].
- Reaction R11047: dTDP-3-N,N-dimethylamino-4-oxo-2,3,6-trideoxy-L-allose <=> dTDP-L-megosamine.
- Reaction R11138: dTDP-3-amino-2,3,6-trideoxy-4-keto-D-glucose <=> dTDP-3-amino-4-oxo-2,3,6-trideoxy-L-allose.
- Reaction R11139: dTDP-3-amino-4-oxo-2,3,6-trideoxy-L-allose <=> dTDP-L-ristosamine.
- dTDP-L-ristosamine + K-252c <=> Holyrine A. Reaction R11122: K-252c + dTDP-L-ristosamine <=> Holyrine A + dTDP [EC 2.4.-.-].
- Reaction R11123: Holyrine A <=> O-Demethyl-N-demethyl-staurosporine.
- Reaction R11129: O-Demethyl-N-demethyl-staurosporine <=> 3'-Demethylstaurosporine.
- 3'-Demethylstaurosporine <=> Staurosporine. Reaction R05757: S-Adenosyl-L-methionine + 3'-Demethylstaurosporine <=> S-Adenosyl-L-homocysteine + Staurosporine [EC 2.1.1.139]. Enzyme: 3'-demethylstaurosporine O-methyltransferase.
- Reaction R08927: dTDP-3,4-dioxo-2,6-dideoxy-D-glucose <=> dTDP-3-oxo-2,6-dideoxy-D-glucose.
- Reaction R08928: dTDP-3-oxo-2,6-dideoxy-D-glucose <=> dTDP-2,6-dideoxy-D-kanosamine.
- Reaction R08929: dTDP-2,6-dideoxy-D-kanosamine <=> dTDP-D-angolosamine.
- dTDP-3,4-dioxo-2,6-dideoxy-D-glucose <=> dTDP-4-oxo-2,6-dideoxy-D-allose. Reaction R11051: dTDP-3,4-dioxo-2,6-dideoxy-D-glucose + NADPH + H+ <=> dTDP-4-oxo-2,6-dideoxy-D-allose + NADP+ [EC 1.1.1.-].
- Reaction R06433: dTDP-4-oxo-2,6-dideoxy-D-allose <=> dTDP-4-oxo-2,6-dideoxy-L-mannose [EC 5.1.3.-].
- dTDP-4-oxo-2,6-dideoxy-D-allose <=> dTDP-3-methyl-4-oxo-2,6-dideoxy-D-glucose. Reaction R08933: S-Adenosyl-L-methionine + dTDP-4-oxo-2,6-dideoxy-D-allose <=> S-Adenosyl-L-homocysteine + dTDP-3-methyl-4-oxo-2,6-dideoxy-D-glucose [EC 2.1.1.-].
- Reaction R08934: dTDP-3-methyl-4-oxo-2,6-dideoxy-D-glucose <=> dTDP-3-methyl-4-oxo-2,6-dideoxy-L-allose [EC 5.1.3.-].
- dTDP-3-methyl-4-oxo-2,6-dideoxy-L-allose <=> dTDP-L-mycarose. Reaction R06436: dTDP-3-methyl-4-oxo-2,6-dideoxy-L-allose + NADPH + H+ <=> dTDP-L-mycarose + NADP+ [EC 1.1.1.-].
- Reaction R11470: dTDP-4-oxo-2,6-dideoxy-D-allose <=> dTDP-4-deoxy-4-thio-alpha-D-digitoxose.
- dTDP-4-deoxy-4-thio-alpha-D-digitoxose + Calicheamicin T0 <=> 4-Deoxy-4-thio-alpha-D-digitoxosyl-calicheamicin T0. Reaction R11418: dTDP-4-deoxy-4-thio-alpha-D-digitoxose + Calicheamicin T0 <=> dTDP + 4-Deoxy-4-thio-alpha-D-digitoxosyl-calicheamicin T0 [EC 2.4.1.-].
- Reaction R06424: dTDP-4-oxo-6-deoxy-D-glucose <=> dTDP-3-oxo-6-deoxy-D-glucose [EC 5.3.2.4]. Enzyme: TDP-4-oxo-6-deoxy-alpha-D-glucose-3,4-oxoisomerase (dTDP-3-dehydro-6-deoxy-alpha-D-glucopyranose-forming).
- dTDP-3-oxo-6-deoxy-D-glucose <=> dTDP-3-amino-3,6-dideoxy-D-glucose. Reaction R06423: dTDP-3-oxo-6-deoxy-D-glucose + L-Glutamate <=> dTDP-3-amino-3,6-dideoxy-D-glucose + 2-Oxoglutarate [EC 2.6.1.89]. Enzyme: dTDP-3-amino-3,6-dideoxy-alpha-D-glucopyranose transaminase.
- dTDP-3-amino-3,6-dideoxy-D-glucose <=> dTDP-D-mycaminose. Reaction R06439: dTDP-3-amino-3,6-dideoxy-D-glucose + 2 S-Adenosyl-L-methionine <=> dTDP-D-mycaminose + 2 S-Adenosyl-L-homocysteine + 2 H+ [EC 2.1.1.235]. Enzyme: dTDP-3-amino-3,6-dideoxy-alpha-D-glucopyranose N,N-dimethyltransferase.
- Reaction R06437: dTDP-4-oxo-6-deoxy-D-glucose <=> dTDP-4-oxo-6-deoxy-D-allose [EC 5.1.3.27]. Enzyme: dTDP-4-dehydro-6-deoxy-D-glucose 3-epimerase.
- dTDP-4-oxo-6-deoxy-D-allose <=> dTDP-4-oxo-5-C-methyl-L-rhamnose. Reaction R11020: S-Adenosyl-L-methionine + dTDP-4-oxo-6-deoxy-D-allose <=> S-Adenosyl-L-homocysteine + dTDP-4-oxo-5-C-methyl-L-rhamnose [EC 2.1.1.-].
- dTDP-4-oxo-5-C-methyl-L-rhamnose <=> dTDP-5-dimethyl-L-lyxose. Reaction R10459: dTDP-4-oxo-5-C-methyl-L-rhamnose + NADH + H+ <=> dTDP-5-dimethyl-L-lyxose + NAD+ [EC 1.1.1.-].
- Reaction R11464: dTDP-4-oxo-5-C-methyl-L-rhamnose <=> dTDP-4-amino-4,6-dideoxy-5-C-methyl-D-allose.
- Reaction R11465: dTDP-4-amino-4,6-dideoxy-5-C-methyl-D-allose <=> dTDP-4-dimethylamino-4,6-dideoxy-5-C-methyl-D-allose [EC 2.1.1.-].
- Reaction R06514: dTDP-4-oxo-6-deoxy-D-glucose <=> dTDP-4-dehydro-beta-L-rhamnose [EC 5.1.3.13]. Enzyme: dTDP-4-dehydrorhamnose 3,5-epimerase.
- Reaction R09904: dTDP-4-oxo-6-deoxy-D-glucose <=> dTDP-3-dehydro-6-deoxy-alpha-D-galactopyranose [EC 5.3.2.3]. Enzyme: TDP-4-oxo-6-deoxy-alpha-D-glucose-3,4-oxoisomerase (dTDP-3-dehydro-6-deoxy-alpha-D-galactopyranose-forming).
- dTDP-glucose <=> dTDP-D-glucuronate. Reaction R11471: dTDP-glucose + 2 NAD+ + H2O <=> dTDP-D-glucuronate + 2 NADH + 2 H+ [EC 1.1.1.-].
- dTDP-D-glucuronate <=> dTDP-4-oxo-alpha-D-xylose. Reaction R11472: dTDP-D-glucuronate + NAD+ <=> dTDP-4-oxo-alpha-D-xylose + CO2 + NADH + H+ [EC 1.1.1.-].
- Reaction R11466: dTDP-4-oxo-alpha-D-xylose <=> dTDP-3-methyl-4-oxo-alpha-D-ribopyranose [EC 2.1.1.-].
- Reaction R11467: dTDP-3-methyl-4-oxo-alpha-D-ribopyranose <=> dTDP-madurosamine.
- dTDP-4-oxo-alpha-D-xylose <=> dTDP-4-oxo-2-deoxy-alpha-D-pentos-2-ene. Reaction R11473: dTDP-4-oxo-alpha-D-xylose <=> dTDP-4-oxo-2-deoxy-alpha-D-pentos-2-ene + H2O [EC 4.2.1.-].
- dTDP-4-oxo-2-deoxy-alpha-D-pentos-2-ene <=> dTDP-4-oxo-2-deoxy-beta-L-xylose. Reaction R11474: dTDP-4-oxo-2-deoxy-alpha-D-pentos-2-ene + NADPH + H+ <=> dTDP-4-oxo-2-deoxy-beta-L-xylose + NADP+ [EC 1.1.1.-].
